Reaction: NADH + H(+) + O2 + methane = methanol + NAD(+) + H2O
Mass and charge balanced.
Compounds:
- NADH (MNXM10; chebi:57945), C21H27N7O14P2, charge -2, SMILES NC(=O)C1=CN([C@@H]2O[C@H](COP(=O)([O-])OP(=O)([O-])OC[C@H]3O[C@@H](N4C=NC5=C4N=CN=C5N)[C@H](O)[C@@H]3O)[C@@H](O)[C@H]2O)C=CC1
- H(+) (MNXM1; mnx:PROTON), H, charge 1, SMILES [H+]
- O2 (MNXM735438; chebi:15379), O2, charge 0, SMILES O=O
- methane (MNXM739586; chebi:16183), CH4, charge 0, SMILES [H]C([H])([H])[H]
- methanol (MNXM729799; chebi:17790), CH4O, charge 0, SMILES [H]OC([H])([H])[H]
- NAD(+) (MNXM8; chebi:57540), C21H26N7O14P2, charge -1, SMILES NC(=O)C1=CC=C[N+]([C@@H]2O[C@H](COP(=O)([O-])OP(=O)([O-])OC[C@H]3O[C@@H](N4C=NC5=C4N=CN=C5N)[C@H](O)[C@@H]3O)[C@@H](O)[C@H]2O)=C1
- H2O (WATER; mnx:WATER), H2O, charge 0, SMILES [H]O[H]

The same reaction in each source database:
- KEGG: Methane + Oxygen + NADH + H+ <=> Methanol + NAD+ + H2O
- Rhea: methane + NADH + O2 + H(+) = methanol + NAD(+) + H2O
- SABIO-RK: NADH + H+ + O2 + Methane = NAD+ + H2O + Methanol
- ModelSEED: NADH + O2 + H+ + Methane = H2O + NAD + Methanol

Names: methane,NADH:oxygen oxidoreductase (hydroxylating); Methane,NADH:oxygen oxidoreductase (hydroxylating); R01142; methane hydroxylase; methane monooxygenase (soluble); methane,NAD(P)H:oxygen oxidoreductase (hydroxylating)
EC numbers: 1.14.13.25 (methane monooxygenase (soluble))
Source identifiers: KEGG R01142, Rhea 13637, SABIO-RK 1383, ModelSEED rxn00843
MetaNetX MNXR106837
